Extrinsic apoptotic pathway and HPV E6 blockade of FADD mediated apoptosis
Identification of potential binding pocket on viral oncoprotein HPV16 E6: a promising anti-cancer target for small molecule drug discovery. Srikanth Kolluru, et al. BMC Mol Cell Biol. 2019;20:30. PMC6685234, F1

Schematic representation of extrinsic apoptotic pathway and HPV E6 blockade of FADD mediated apoptosis. Under normal conditions, binding of death ligands such as FasL, TNF, TRAIL to their receptors e.g., Fas, TNF-R, TRAIL-R initiates an extrinsic apoptotic pathway. This leads to the association of adaptor molecules such as FADD, TRADD to the death receptor forming a death inducing signaling complex (DISC), which activates procaspase 8. Activated procaspase 8 releases active cysteine-aspartic proteases that enable caspase 8 to cleave and activate effector caspases 3 and 7. However, in the case of HPV E6 oncoprotein expressed cells this sequence cannot occur. HPV E6 binds to FADD blocking procaspase 8 activation and subsequent actions. This binding also leads to the degradation of FADD. Both of these events prevent apoptosis and cells become resistant to cell death induced by TNF and TRAIL

Possible Homo sapiens genes, matched automatically to the figure's text: TNFRSF10D, TNFRSF10C, FAS, CASP14, CASP1, CASP4, CASP5, CASP6, CASP2, CASP8, CASP9, CASP10, CASP7, TNFRSF1B, CASP3, CASP12, TNFRSF10A, TNFRSF10B, FADD, TNFRSF1A
